Enzyme: Deleted entry
EC 4.2.1.60
Class: Lyases > Carbon-oxygen lyases > Hydro-lyases

Comment
- Deleted entry: 3-hydroxydecanoyl-[acyl-carrier-protein] dehydratase. The reaction described is covered by EC 4.2.1.59.

History
- EC 4.2.1.60 created 1972, modified 2006, deleted 2012
